Summary of the role of TTC7A in intestinal epithelial cells and the consequences of its mutation
TTC7A: Steward of Intestinal Health. Sasha Jardine, et al. Cell Mol Gastroenterol Hepatol. 2019;7(3):555-570. PMC6406079, F1

Summary of the role of TTC7A in intestinal epithelial cells and the consequences of its mutation. (A) TTC7A competent. TTC7A and FAM126A chaperone PI4KIIIα to the plasma membrane. EFR3 tethers the PI4KIIIα complex to the plasma membrane where PI4KIIIα catalyzes the conversion of PI to PI4P., , The synthesis of PI4P is an important regulatory step in the phosphatidyl inositol–phosphate pathway, which is important for survival pathways and intestinal epithelial cell polarity. Phosphatidyl inositol–phosphate lipids are differentially produced and turned over on apical and basal membranes of polarized intestinal epithelial cells; thus, phosphatidyl inositol–phosphate levels aid in coordinating apicobasal polarity, which is critical for epithelium integrity. Cytoskeletal homeostasis is important in maintaining cell polarity and cell adhesions., Tight junctions, adherens junctions, and integrins are regulated in part by actin dynamics and maintain cell adhesions, contributing to intestinal epithelial barrier function., (B) TTC7A deficiency. Truncating mutations (ie, nonsense, frameshifts, large deletions) are associated with more severe phenotypes and are predicted to cause a complete loss of function in which TTC7A transcripts are thought to be degraded via nonsense-mediated decay., , , , Because TTC7A is a scaffold for multiple proteins, its structure is critical to its role in binding, shuttling, and tethering the PI4KIIIα complex to the plasma membrane; thus, partial or total loss of TTC7A reduces PI4P synthesis (1) via the PI4KIIIα complex (dottedarrow)., Alterations to the structure of TTC7A (ie, truncated or hypomorphic protein) have been shown to alter the kinase activity and/or the positioning of PI4KIIIα at the membrane. Decreases in PI4P affects cell polarity (2), signaling, homeostasis, and survival. H&E staining of intestinal biopsy specimens from TTC7A-deficiency patients showed pseudostratification, which points to defects in apicobasal polarity (3). Similarly, tightly regulated apical and basal membranes, marked by the actin belt and integrins, respectively, were mislocalized in TTC7A patient-derived organoids., Loss of apicobasal polarity jeopardizes the integrity of the epithelium, contributing to the diverse epithelial defects observed in TTC7A deficiency., (4) An increase in intestinal epithelial cell apoptosis, activated via caspase cleavage, was a common feature in patient histology and in vitro functional studies., , , TTC7A deficiency, through unknown mechanisms (dashed arrow), is correlated with increased phosphorylation of myosin light chain (5) and numerous other downstream targets in the RhoA pathway (omitted for simplicity)., Myosin light-chain phosphorylation initiates actomyosin contraction, which can disturb junction and integrin adhesion proteins and promote cell lifting (6)., , , Increases in intestinal epithelial cell apoptosis, actomyosin contraction, and cell lifting disrupts epithelial barrier function (7)., Furthermore, a weakened intestinal barrier results in the translocation of luminal bacteria into the lamina propria, which can trigger an inflammatory response (8)., The role of TTC7A in the cell is incompletely understood, making it difficult to link its known functions to the development of MIA, another poorly understood disease.

Possible Homo sapiens genes, matched automatically to the figure's text: TTC7A, HYCC1, CASP1, CASP2, CASP4, CASP5, CASP6, CASP8, CASP9, CASP10, CASP12, CASP14, CASP3, CASP7, MLC1, ITGA1, ITGA10, ITGA11, ITGA2, ITGA2B, ITGA3, ITGA4, ITGA5, ITGA6, ITGA7, ITGA8, ITGA9, ITGAD, ITGAE, ITGAL, ITGAM, ITGAV, ITGAX, ITGB1, ITGB2, ITGB3, ITGB4, ITGB5, ITGB6, ITGB7, ITGB8, ITGBL1, PI4KB, TH
